Lipids PhosphatidyletanolaminePhosphatidylserineMetabolism in an unnamed organism (part 1 of 2)
Subsystem of plata_orig_xml (BioModels MODEL2408040005), a genome-scale metabolic model of an unnamed organism. It holds 145 reactions and 34 genes.

reaction | equation | compartment | EC | gene rule | PMID
G3PAT120[ap]: glycerol-3-phosphate O-acyltransferase | Dodecanoyl ACP n C120ACP + Glycerol 3 phosphate => 1 dodecanoyl sn glycerol 3 phosphate + acyl carrier protein | apicoplast | 2.3.1.15 | (PF13_0100) or (PFL0620c) | -
AGPAT120[ap]: 1-acylglycerol-3-phosphate O-acyltransferase | 1 dodecanoyl sn glycerol 3 phosphate + Dodecanoyl ACP n C120ACP => acyl carrier protein + 1 2 didodecanoyl sn glycerol 3 phosphate | apicoplast | 2.3.1.51 | PF14_0421 | -
G3PAT140[ap]: glycerol-3-phosphate O-acyltransferase | Glycerol 3 phosphate + Myristoyl ACP n C140ACP => 1 tetradecanoyl sn glycerol 3 phosphate + acyl carrier protein | apicoplast | 2.3.1.15 | (PF13_0100) or (PFL0620c) | -
AGPAT140[ap]: 1-acylglycerol-3-phosphate O-acyltransferase | 1 tetradecanoyl sn glycerol 3 phosphate + Myristoyl ACP n C140ACP => acyl carrier protein + 1 2 ditetradecanoyl sn glycerol 3 phosphate | apicoplast | 2.3.1.51 | PF14_0421 | -
G3PAT141[ap]: glycerol-3-phosphate O-acyltransferase | Glycerol 3 phosphate + cis tetradec 7 enoyl acyl carrier protein n C141 => 1 tetradec 7 enoyl sn glycerol 3 phosphate + acyl carrier protein | apicoplast | 2.3.1.15 | (PF13_0100) or (PFL0620c) | -
AGPAT141[ap]: 1-acylglycerol-3-phosphate O-acyltransferase | 1 tetradec 7 enoyl sn glycerol 3 phosphate + cis tetradec 7 enoyl acyl carrier protein n C141 => acyl carrier protein + 1 2 ditetradec 7 enoyl sn glycerol 3 phosphate | apicoplast | 2.3.1.51 | PF14_0421 | -
G3PAT160[ap]: glycerol-3-phosphate O-acyltransferase | Glycerol 3 phosphate + Palmitoyl ACP n C160ACP => 1 hexadecanoyl sn glycerol 3 phosphate + acyl carrier protein | apicoplast | 2.3.1.15 | (PF13_0100) or (PFL0620c) | -
AGPAT160[ap]: 1-acylglycerol-3-phosphate O-acyltransferase | 1 hexadecanoyl sn glycerol 3 phosphate + Palmitoyl ACP n C160ACP => acyl carrier protein + 1 2 dihexadecanoyl sn glycerol 3 phosphate | apicoplast | 2.3.1.51 | PF14_0421 | -
G3PAT161[ap]: glycerol-3-phosphate O-acyltransferase | Glycerol 3 phosphate + cis hexadec 9 enoyl acyl carrier protein n C161 => 1 hexadec 9 enoyl sn glycerol 3 phosphate + acyl carrier protein | apicoplast | 2.3.1.15 | (PF13_0100) or (PFL0620c) | -
AGPAT161[ap]: 1-acylglycerol-3-phosphate O-acyltransferase | 1 hexadec 9 enoyl sn glycerol 3 phosphate + cis hexadec 9 enoyl acyl carrier protein n C161 => acyl carrier protein + 1 2 dihexadec 9 enoyl sn glycerol 3 phosphate | apicoplast | 2.3.1.51 | PF14_0421 | -
G3PAT180[ap]: glycerol-3-phosphate O-acyltransferase | Glycerol 3 phosphate + Octadecanoyl ACP n C180ACP => 1 octadecanoyl sn glycerol 3 phosphate + acyl carrier protein | apicoplast | 2.3.1.15 | (PF13_0100) or (PFL0620c) | -
AGPAT180[ap]: 1-acylglycerol-3-phosphate O-acyltransferase | 1 octadecanoyl sn glycerol 3 phosphate + Octadecanoyl ACP n C180ACP => acyl carrier protein + 1 2 dioctadecanoyl sn glycerol 3 phosphate | apicoplast | 2.3.1.51 | PF14_0421 | -
G3PAT181[ap]: glycerol-3-phosphate O-acyltransferase | Glycerol 3 phosphate + cis octadec 11 enoyl acyl carrier protein n C181 => 1 octadec 11 enoyl sn glycerol 3 phosphate + acyl carrier protein | apicoplast | 2.3.1.15 | (PF13_0100) or (PFL0620c) | -
AGPAT181[ap]: 1-acylglycerol-3-phosphate O-acyltransferase | 1 octadec 11 enoyl sn glycerol 3 phosphate + cis octadec 11 enoyl acyl carrier protein n C181 => acyl carrier protein + 1 2 dioctadec 11 enoyl sn glycerol 3 phosphate | apicoplast | 2.3.1.51 | PF14_0421 | -
DAGK120: diacylglycerol kinase | 1 2 Diacyl sn glycerol didodecanoyl n C120 + ATP => ADP + H + 1 2 didodecanoyl sn glycerol 3 phosphate | cytoplasm | 2.7.1.107 | (PF14_0681) or (PFI1485c) | -
DASYN120: phosphatidate cytidylyltransferase | CTP + H + 1 2 didodecanoyl sn glycerol 3 phosphate => CDP 1 2 didodecanoylglycerol + Diphosphate | cytoplasm | 2.7.7.41 | PF14_0097 | -
PSSA120: CDP-diacylglycerol-serine O-phosphatidyltransferase | CDP 1 2 didodecanoylglycerol + L_Serine => CMP + H + phosphatidylserine didodecanoyl n C120 | cytoplasm | 2.7.8.8 | MAL13P1_335 | -
PSD120: Phosphatidylserine decarboxylase | H + phosphatidylserine didodecanoyl n C120 => CO2 + phosphatidylethanolamine didodecanoyl n C120 | cytoplasm | 4.1.1.65 | PFI1370c | -
PLIPA2E120pp: phospholipase A2 | H2O + phosphatidylethanolamine didodecanoyl n C120 => 1 Acyl sn glycero 3 phosphoethanolamine n C120 + Dodecanoate n C120 + H | cytoplasm | 3.1.1.4 | PFB0410c | -
LPLIPAL1E120pp: lysophospholipase | 1 Acyl sn glycero 3 phosphoethanolamine n C120 + H2O => Dodecanoate n C120 + sn Glycero 3 phosphoethanolamine + H | cytoplasm | 3.1.1.5 | (PF07_0005) or (PF07_0040) or (PF10_0379) or (PF14_0017) or (PF14_0737) or (PF14_0738) | -
GPDDA2: Glycerophosphodiester phosphodiesterase (Glycerophosphoethanolamine) | sn Glycero 3 phosphoethanolamine + H2O => Ethanolamine + Glycerol 3 phosphate + H | cytoplasm | 3.1.4.46 | PF14_0060 | -
ETHAK: ethanolamine kinase | ATP + Ethanolamine => ADP + Ethanolamine_phosphate + H | cytoplasm | 2.7.1.82 | PF11_0257 | -
PETHCT: ethanolamine-phosphate cytidylyltransferase | CTP + Ethanolamine_phosphate + H => CDPethanolamine + Diphosphate | cytoplasm | 2.7.7.14 | PF13_0253 | -
ETHAPT: ethanolaminephosphotransferase | CDPethanolamine + 0.01 diacylglycerol <=> CMP + H + 0.01 phosphatidylethanolamine | cytoplasm | 2.7.8.1 | PFF1375c | -
PGSA120: CDP-diacylglycerol-glycerol-3-phosphate 3-phosphatidyltransferase | CDP 1 2 didodecanoylglycerol + Glycerol 3 phosphate => CMP + H + Phosphatidylglycerophosphate didodecanoyl n C120 | cytoplasm | 2.7.8.5 | MAL8P1_58 | -
PGSA140: CDP-diacylglycerol-glycerol-3-phosphate 3-phosphatidyltransferase | CDP 1 2 ditetradecanoylglycerol + Glycerol 3 phosphate => CMP + H + Phosphatidylglycerophosphate ditetradecanoyl n C140 | cytoplasm | 2.7.8.5 | MAL8P1_58 | -
PGSA141: CDP-diacylglycerol-glycerol-3-phosphate 3-phosphatidyltransferase | CDP 1 2 ditetradec 7 enoylglycerol + Glycerol 3 phosphate => CMP + H + Phosphatidylglycerophosphate ditetradec 7 enoyl n C141 | cytoplasm | 2.7.8.5 | MAL8P1_58 | -
PGSA160: CDP-diacylglycerol-glycerol-3-phosphate 3-phosphatidyltransferase | CDP 1 2 dihexadecanoylglycerol + Glycerol 3 phosphate => CMP + H + Phosphatidylglycerophosphate dihexadecanoyl n C160 | cytoplasm | 2.7.8.5 | MAL8P1_58 | -
PGSA161: CDP-diacylglycerol-glycerol-3-phosphate 3-phosphatidyltransferase | CDP 1 2 dihexadec 9 enoylglycerol + Glycerol 3 phosphate => CMP + H + Phosphatidylglycerophosphate dihexadec 9 enoyl n C161 | cytoplasm | 2.7.8.5 | MAL8P1_58 | -
PGSA180: CDP-diacylglycerol-glycerol-3-phosphate 3-phosphatidyltransferase | CDP 1 2 dioctadecanoylglycerol + Glycerol 3 phosphate => CMP + H + Phosphatidylglycerophosphate dioctadecanoyl n C180 | cytoplasm | 2.7.8.5 | MAL8P1_58 | -
PGSA181: CDP-diacylglycerol-glycerol-3-phosphate 3-phosphatidyltransferase | CDP 1 2 dioctadec 11 enoylglycerol + Glycerol 3 phosphate => CMP + H + Phosphatidylglycerophosphate dioctadec 11 enoyl n C181 | cytoplasm | 2.7.8.5 | MAL8P1_58 | -
PLIPA2A120pp: phospholipase A2 | H2O + 1 2 didodecanoyl sn glycerol 3 phosphate => 1 dodecanoyl sn glycerol 3 phosphate + Dodecanoate n C120 + H | cytoplasm | 3.1.1.4 | PFB0410c | -
LPLIPAL1A120pp: lysophospholipase | 1 dodecanoyl sn glycerol 3 phosphate + H2O => Dodecanoate n C120 + Glycerol 3 phosphate + H | cytoplasm | 3.1.1.5 | (PF07_0005) or (PF07_0040) or (PF10_0379) or (PF14_0017) or (PF14_0737) or (PF14_0738) | -
DAGK140: diacylglycerol kinase | 1 2 Diacyl sn glycerol ditetradecanoyl n C140 + ATP => ADP + H + 1 2 ditetradecanoyl sn glycerol 3 phosphate | cytoplasm | 2.7.1.107 | (PF14_0681) or (PFI1485c) | -
DASYN140: phosphatidate cytidylyltransferase | CTP + H + 1 2 ditetradecanoyl sn glycerol 3 phosphate => CDP 1 2 ditetradecanoylglycerol + Diphosphate | cytoplasm | 2.7.7.41 | PF14_0097 | -
PSSA140: CDP-diacylglycerol-serine O-phosphatidyltransferase | CDP 1 2 ditetradecanoylglycerol + L_Serine => CMP + H + phosphatidylserine ditetradecanoyl n C140 | cytoplasm | 2.7.8.8 | MAL13P1_335 | -
PSD140: Phosphatidylserine decarboxylase | H + phosphatidylserine ditetradecanoyl n C140 => CO2 + phosphatidylethanolamine ditetradecanoyl n C140 | cytoplasm | 4.1.1.65 | PFI1370c | -
PLIPA2E140pp: phospholipase A2 | H2O + phosphatidylethanolamine ditetradecanoyl n C140 => 1 Acyl sn glycero 3 phosphoethanolamine n C140 + H + tetradecanoate n C140 | cytoplasm | 3.1.1.4 | PFB0410c | -
LPLIPAL1E140pp: lysophospholipase | 1 Acyl sn glycero 3 phosphoethanolamine n C140 + H2O => sn Glycero 3 phosphoethanolamine + H + tetradecanoate n C140 | cytoplasm | 3.1.1.5 | (PF07_0005) or (PF07_0040) or (PF10_0379) or (PF14_0017) or (PF14_0737) or (PF14_0738) | -
PLIPA2A140pp: phospholipase A2 | H2O + 1 2 ditetradecanoyl sn glycerol 3 phosphate => 1 tetradecanoyl sn glycerol 3 phosphate + H + tetradecanoate n C140 | cytoplasm | 3.1.1.4 | PFB0410c | -
LPLIPAL1A140pp: lysophospholipase | 1 tetradecanoyl sn glycerol 3 phosphate + H2O => Glycerol 3 phosphate + H + tetradecanoate n C140 | cytoplasm | 3.1.1.5 | (PF07_0005) or (PF07_0040) or (PF10_0379) or (PF14_0017) or (PF14_0737) or (PF14_0738) | -
DAGK141: diacylglycerol kinase | 1 2 Diacyl sn glycerol ditetradec 7 enoyl n C141 + ATP => ADP + H + 1 2 ditetradec 7 enoyl sn glycerol 3 phosphate | cytoplasm | 2.7.1.107 | (PF14_0681) or (PFI1485c) | -
DASYN141: phosphatidate cytidylyltransferase | CTP + H + 1 2 ditetradec 7 enoyl sn glycerol 3 phosphate => CDP 1 2 ditetradec 7 enoylglycerol + Diphosphate | cytoplasm | 2.7.7.41 | PF14_0097 | -
PSSA141: CDP-diacylglycerol-serine O-phosphatidyltransferase | CDP 1 2 ditetradec 7 enoylglycerol + L_Serine => CMP + H + phosphatidylserine ditetradec 7 enoyl n C141 | cytoplasm | 2.7.8.8 | MAL13P1_335 | -
PSD141: Phosphatidylserine decarboxylase | H + phosphatidylserine ditetradec 7 enoyl n C141 => CO2 + phosphatidylethanolamine ditetradec 7 enoyl n C141 | cytoplasm | 4.1.1.65 | PFI1370c | -
PLIPA2E141pp: phospholipase A2 | H2O + phosphatidylethanolamine ditetradec 7 enoyl n C141 => 1 Acyl sn glycero 3 phosphoethanolamine n C141 + H + tetradecenoate n C141 | cytoplasm | 3.1.1.4 | PFB0410c | -
LPLIPAL1E141pp: lysophospholipase | 1 Acyl sn glycero 3 phosphoethanolamine n C141 + H2O => sn Glycero 3 phosphoethanolamine + H + tetradecenoate n C141 | cytoplasm | 3.1.1.5 | (PF07_0005) or (PF07_0040) or (PF10_0379) or (PF14_0017) or (PF14_0737) or (PF14_0738) | -
PLIPA2A141pp: phospholipase A2 | H2O + 1 2 ditetradec 7 enoyl sn glycerol 3 phosphate => 1 tetradec 7 enoyl sn glycerol 3 phosphate + H + tetradecenoate n C141 | cytoplasm | 3.1.1.4 | PFB0410c | -
LPLIPAL1A141pp: lysophospholipase | 1 tetradec 7 enoyl sn glycerol 3 phosphate + H2O => Glycerol 3 phosphate + H + tetradecenoate n C141 | cytoplasm | 3.1.1.5 | (PF07_0005) or (PF07_0040) or (PF10_0379) or (PF14_0017) or (PF14_0737) or (PF14_0738) | -
DAGK160: diacylglycerol kinase | 1 2 Diacyl sn glycerol dihexadecanoyl n C160 + ATP => ADP + H + 1 2 dihexadecanoyl sn glycerol 3 phosphate | cytoplasm | 2.7.1.107 | (PF14_0681) or (PFI1485c) | -
DASYN160: phosphatidate cytidylyltransferase | CTP + H + 1 2 dihexadecanoyl sn glycerol 3 phosphate => CDP 1 2 dihexadecanoylglycerol + Diphosphate | cytoplasm | 2.7.7.41 | PF14_0097 | -
PSSA160: CDP-diacylglycerol-serine O-phosphatidyltransferase | CDP 1 2 dihexadecanoylglycerol + L_Serine => CMP + H + phosphatidylserine dihexadecanoyl n C160 | cytoplasm | 2.7.8.8 | MAL13P1_335 | -
PSD160: Phosphatidylserine decarboxylase | H + phosphatidylserine dihexadecanoyl n C160 => CO2 + phosphatidylethanolamine dihexadecanoyl n C160 | cytoplasm | 4.1.1.65 | PFI1370c | -
PLIPA2E160pp: phospholipase A2 | H2O + phosphatidylethanolamine dihexadecanoyl n C160 => 1 Acyl sn glycero 3 phosphoethanolamine n C160 + H + Hexadecanoate n C160 | cytoplasm | 3.1.1.4 | PFB0410c | -
LPLIPAL1E160pp: lysophospholipase | 1 Acyl sn glycero 3 phosphoethanolamine n C160 + H2O => sn Glycero 3 phosphoethanolamine + H + Hexadecanoate n C160 | cytoplasm | 3.1.1.5 | (PF07_0005) or (PF07_0040) or (PF10_0379) or (PF14_0017) or (PF14_0737) or (PF14_0738) | -
PLIPA2A160pp: phospholipase A2 | H2O + 1 2 dihexadecanoyl sn glycerol 3 phosphate => 1 hexadecanoyl sn glycerol 3 phosphate + H + Hexadecanoate n C160 | cytoplasm | 3.1.1.4 | PFB0410c | -
LPLIPAL1A160pp: lysophospholipase | 1 hexadecanoyl sn glycerol 3 phosphate + H2O => Glycerol 3 phosphate + H + Hexadecanoate n C160 | cytoplasm | 3.1.1.5 | (PF07_0005) or (PF07_0040) or (PF10_0379) or (PF14_0017) or (PF14_0737) or (PF14_0738) | -
DAGK161: diacylglycerol kinase | 1 2 Diacyl sn glycerol dihexadec 9 enoyl n C161 + ATP => ADP + H + 1 2 dihexadec 9 enoyl sn glycerol 3 phosphate | cytoplasm | 2.7.1.107 | (PF14_0681) or (PFI1485c) | -
DASYN161: phosphatidate cytidylyltransferase | CTP + H + 1 2 dihexadec 9 enoyl sn glycerol 3 phosphate => CDP 1 2 dihexadec 9 enoylglycerol + Diphosphate | cytoplasm | 2.7.7.41 | PF14_0097 | -
PSSA161: CDP-diacylglycerol-serine O-phosphatidyltransferase | CDP 1 2 dihexadec 9 enoylglycerol + L_Serine => CMP + H + phosphatidylserine dihexadec 9 enoyl n C161 | cytoplasm | 2.7.8.8 | MAL13P1_335 | -
PSD161: Phosphatidylserine decarboxylase | H + phosphatidylserine dihexadec 9 enoyl n C161 => CO2 + phosphatidylethanolamine dihexadec 9enoyl n C161 | cytoplasm | 4.1.1.65 | PFI1370c | -
PLIPA2E161pp: phospholipase A2 | H2O + phosphatidylethanolamine dihexadec 9enoyl n C161 => 1 Acyl sn glycero 3 phosphoethanolamine n C161 + H + Hexadecenoate n C161 | cytoplasm | 3.1.1.4 | PFB0410c | -
LPLIPAL1E161pp: lysophospholipase | 1 Acyl sn glycero 3 phosphoethanolamine n C161 + H2O => sn Glycero 3 phosphoethanolamine + H + Hexadecenoate n C161 | cytoplasm | 3.1.1.5 | (PF07_0005) or (PF07_0040) or (PF10_0379) or (PF14_0017) or (PF14_0737) or (PF14_0738) | -
PLIPA2A161pp: phospholipase A2 | H2O + 1 2 dihexadec 9 enoyl sn glycerol 3 phosphate => 1 hexadec 9 enoyl sn glycerol 3 phosphate + H + Hexadecenoate n C161 | cytoplasm | 3.1.1.4 | PFB0410c | -
LPLIPAL1A161pp: lysophospholipase | 1 hexadec 9 enoyl sn glycerol 3 phosphate + H2O => Glycerol 3 phosphate + H + Hexadecenoate n C161 | cytoplasm | 3.1.1.5 | (PF07_0005) or (PF07_0040) or (PF10_0379) or (PF14_0017) or (PF14_0737) or (PF14_0738) | -
DAGK180: diacylglycerol kinase | 1 2 Diacyl sn glycerol dioctadecanoyl n C180 + ATP => ADP + H + 1 2 dioctadecanoyl sn glycerol 3 phosphate | cytoplasm | 2.7.1.107 | (PF14_0681) or (PFI1485c) | -
DASYN180: phosphatidate cytidylyltransferase | CTP + H + 1 2 dioctadecanoyl sn glycerol 3 phosphate => CDP 1 2 dioctadecanoylglycerol + Diphosphate | cytoplasm | 2.7.7.41 | PF14_0097 | -
PSSA180: CDP-diacylglycerol-serine O-phosphatidyltransferase | CDP 1 2 dioctadecanoylglycerol + L_Serine => CMP + H + phosphatidylserine dioctadecanoyl n C180 | cytoplasm | 2.7.8.8 | MAL13P1_335 | -
PSD180: Phosphatidylserine decarboxylase | H + phosphatidylserine dioctadecanoyl n C180 => CO2 + phosphatidylethanolamine dioctadecanoyl n C180 | cytoplasm | 4.1.1.65 | PFI1370c | -
PLIPA2E180pp: phospholipase A2 | H2O + phosphatidylethanolamine dioctadecanoyl n C180 => 1 Acyl sn glycero 3 phosphoethanolamine n C180 + H + octadecanoate n C180 | cytoplasm | 3.1.1.4 | PFB0410c | -
LPLIPAL1E180pp: lysophospholipase | 1 Acyl sn glycero 3 phosphoethanolamine n C180 + H2O => sn Glycero 3 phosphoethanolamine + H + octadecanoate n C180 | cytoplasm | 3.1.1.5 | (PF07_0005) or (PF07_0040) or (PF10_0379) or (PF14_0017) or (PF14_0737) or (PF14_0738) | -
PLIPA2A180pp: phospholipase A2 | H2O + 1 2 dioctadecanoyl sn glycerol 3 phosphate => 1 octadecanoyl sn glycerol 3 phosphate + H + octadecanoate n C180 | cytoplasm | 3.1.1.4 | PFB0410c | -
LPLIPAL1A180pp: lysophospholipase | 1 octadecanoyl sn glycerol 3 phosphate + H2O => Glycerol 3 phosphate + H + octadecanoate n C180 | cytoplasm | 3.1.1.5 | (PF07_0005) or (PF07_0040) or (PF10_0379) or (PF14_0017) or (PF14_0737) or (PF14_0738) | -
DAGK181: diacylglycerol kinase | 1 2 Diacyl sn glycerol dioctadec 11 enoyl n C181 + ATP => ADP + H + 1 2 dioctadec 11 enoyl sn glycerol 3 phosphate | cytoplasm | 2.7.1.107 | (PF14_0681) or (PFI1485c) | -
DASYN181: phosphatidate cytidylyltransferase | CTP + H + 1 2 dioctadec 11 enoyl sn glycerol 3 phosphate => CDP 1 2 dioctadec 11 enoylglycerol + Diphosphate | cytoplasm | 2.7.7.41 | PF14_0097 | -
PSSA181: CDP-diacylglycerol-serine O-phosphatidyltransferase | CDP 1 2 dioctadec 11 enoylglycerol + L_Serine => CMP + H + phosphatidylserine dioctadec 11 enoyl n C181 | cytoplasm | 2.7.8.8 | MAL13P1_335 | -
PSD181: Phosphatidylserine decarboxylase | H + phosphatidylserine dioctadec 11 enoyl n C181 => CO2 + phosphatidylethanolamine dioctadec 11 enoyl n C181 | cytoplasm | 4.1.1.65 | PFI1370c | -
PLIPA2E181pp: phospholipase A2 | H2O + phosphatidylethanolamine dioctadec 11 enoyl n C181 => 1 Acyl sn glycero 3 phosphoethanolamine n C181 + H + octadecenoate n C181 | cytoplasm | 3.1.1.4 | PFB0410c | -
LPLIPAL1E181pp: lysophospholipase | 1 Acyl sn glycero 3 phosphoethanolamine n C181 + H2O => sn Glycero 3 phosphoethanolamine + H + octadecenoate n C181 | cytoplasm | 3.1.1.5 | (PF07_0005) or (PF07_0040) or (PF10_0379) or (PF14_0017) or (PF14_0737) or (PF14_0738) | -
PLIPA2A181pp: phospholipase A2 | H2O + 1 2 dioctadec 11 enoyl sn glycerol 3 phosphate => 1 octadec 11 enoyl sn glycerol 3 phosphate + H + octadecenoate n C181 | cytoplasm | 3.1.1.4 | PFB0410c | -